Pathway figure: Metabolic potential of the imperfect denitrifier Candidatus Desulfobacillus denitrificans in an anammox bioreactor
Paper: Metabolic potential of the imperfect denitrifier Candidatus Desulfobacillus denitrificans in an anammox bioreactor. Takashi Okubo, et al. Microbiologyopen. 2021 Aug;10(4):e1227. PMC8402940, F2

Caption: Aromatic compound detected in the centrifugal supernatant of wet biomass. (a) Detection of aromatic compounds by LC‐TOFMS. P (positive mode), N (negative mode), Measurement conditions are as follows. LC system: Agilent 1200 series RRLC system SL, Column: ODS column, 2 × 50 mm, 2 μm, MS system: Agilent LC/MSD TOF, Column temp.: 40℃, Mobile phase (a: H2O/0.1% HCOOH, b: Isopropanol: Acetonitrile: H2O (65:30:5)/0.1% HCOOH, 2 mM HCOONH4), Flow rate: 0.3 mL/min, Run time: 20 min, Post time: 7.5 min, Gradient condition: 0–0.5 min: B 1%, 0.5–13.5 min: B 1–100%, 13.5–20 min: B 100%, MS ionization mode: ESI negative or positive, MS Nebulizer pressure: 40 psi, MS dry gas flow: 10 L/min, MS dry gas temp: 350℃, MS capillary voltage: 3500 V, MS scan range: m/z 100–1,700, Sample injection: 1 μL. m/z, molecular mass/charge; MT, migration time; RT, retention time; KEGG, Kyoto Encyclopedia of Genes and Genomes; HMDB, Human Metabolome Database. (b) Synthetic pathway for naringenin. (c) Synthetic pathway for flavanone
